Automatic matches of the figure's words to Homo sapiens gene names (unchecked): TP53, PRD, CTD, ATM, ATR, MDM4, MDM2, JAK2, STAT3
Automatic matches of the figure's words to Mus musculus gene names (unchecked): Atm, Atr, Mdm4, Mdm2, Jak2, Stat3

Caption: A simplified overview of p53 biology and its regulation in cells with wild-type p53 and mutated p53. Under cellular stress (e.g. DNA damage, oncogene activation, or reactive oxygen species), upstream stress kinases such as ATM, ATR, and JNK phosphorylate p53, disrupting its interaction with negative regulators MDM2 and MDM4. Activated ARF from oncogenic stress binds MDM2 and inhibits it from ubiquitylating p53. Stabilized p53 accumulates in the nucleus to activate transcription of p53 target genes that enforce cell-cycle arrest, trigger apoptosis, and facilitate DNA repair. Wild-type p53 also restrains proliferative/survival signaling by antagonizing the JAK2–STAT3 pathway, in part through induction or activation of negative regulators such as SHP2, thereby reinforcing its tumor-suppressive function. On the other hand, mutant p53 proteins often evade degradation partly through aberrant interactions with molecular chaperones like HSP90. MDM2 is unable to target mutant p53 proteins for degradation. As a result, mutant p53 fails to induce cell-cycle arrest, apoptosis, or DNA repair. Mutant p53–associated dysregulation also leads to ROS accumulation and subsequently impaired SHP2 activity, collectively promoting leukemic cell proliferation and survival. ROS: reactive oxygen species, ATM: ataxia telangiectasia mutated, ATR: ataxia telangiectasia and Rad3-related protein, JNK: c-Jun N-terminal kinase, ARF: alternate reading frame protein, MDM2: mouse double minute 2 homolog, MDM4 (MDMX): MDM4 homolog, SHP2: Src homology region 2 domain-containing phosphatase-2, JAK2: Janus kinase 2, STAT3: signal transducer and activator of transcription 3, HSP90: heat shock protein 90, LOF: loss-of-function, GOF: gain-of-function. Created with BioRender.com
Paper: TP53-mutated myelodysplastic syndromes and acute myeloid leukemia: a comprehensive overview of targeted approaches. Shweta Deshpande, et al. Front Oncol. 2026 Feb 23;16(NA). PMC12968001, F1
Pathway figure: Simplified overview of p53 biology and its regulation in cells with wild-type p53 and mutated p53
